Inward rectifying potassium channel (IKP) (Potassium channel subfamily K member 1, KCNK1, UniProt O00180)

Organism: Homo sapiens

Transport
Potassium: Cardiomyocyte, Cytosol => Extracellular Space; transporter in Cardiomyocyte, Cell Membrane

Function
Weakly inward rectifying potassium channel